# Tagatose-6-phosphate kinase (gene LACC, UniProt Q1JEY9, HMDBP13075); also called Phosphotagatokinase

Organism: Streptococcus pyogenes MGAS10270
EC: 2.7.1.144
Domains: PfkB (PF00294)

## Pathways
D-tagatose 6-phosphate degradation; Galactose metabolism (map00052)

## Gene Ontology
Biological process: D-tagatose 6-phosphate catabolic process; lactose catabolic process via tagatose-6-phosphate
Molecular function: tagatose-6-phosphate kinase activity; ATP binding

## References
PMID 16636287